CFII complex
Type: complex
Organism: Homo sapiens
Identifier: SIGNOR-C387
Members: PCF11, CLP1

Curated causal relations that act on it:
- CLP1 (Polyribonucleotide 5'-hydroxyl-kinase Clp1) is a component of CFII complex (complex).
  Evidence (PMID 30139799; Homo sapiens, HeLa cell): Cleavage factor II (CF II) is a poorly characterized component of the multiprotein complex catalyzing 3' cleavage and polyadenylation of mammalian mRNA precursors. We have reconstituted CF II as a heterodimer of hPcf11 and hClp1.
- PCF11 (Pre-mRNA cleavage complex 2 protein Pcf11) is a component of CFII complex (complex).
  Evidence (PMID 30139799; Homo sapiens, HeLa cell): Cleavage factor II (CF II) is a poorly characterized component of the multiprotein complex catalyzing 3' cleavage and polyadenylation of mammalian mRNA precursors. We have reconstituted CF II as a heterodimer of hPcf11 and hClp1.